Organism: Burkholderia ambifaria (strain MC40-6)

Sub-pathway: L-serine from 3-phospho-D-glycerate
Step 2 of 3: Phosphoserine aminotransferase, gene serC (BamMC406_0922), UniProt B1YV30, EC 2.6.1.52
  O-phospho-L-serine + 2-oxoglutarate = 3-phosphooxypyruvate + L-glutamate [RHEA:14329]
  4-(phosphooxy)-L-threonine + 2-oxoglutarate = (R)-3-hydroxy-2-oxo-4-phosphooxybutanoate + L-glutamate [RHEA:16573]
  Cofactors: pyridoxal 5'-phosphate
  Location: Cytoplasm
  Function: Catalyzes the reversible conversion of 3-phosphohydroxypyruvate to phosphoserine and of 3-hydroxy-2-oxo-4-phosphonooxybutanoate to phosphohydroxythreonine.
  Evidence for the pathway: by sequence model

Pathway: L-serine biosynthesis (amino-acid biosynthesis) in Burkholderia ambifaria (strain MC40-6).
